Subunit: RBPJ
Organism: Homo sapiens

Complexes listed under this subunit:
- RBPJ, MAML1 [SPIKE, hu.MAP, hu.MAP2, hu.MAP3]
- RBP-Jkappa-SHARP complex: RBPJ, SPEN [CORUM, Compleat; PMID 12374742]
- MAML2-RBP-Jkappa-Notch4 complex: RBPJ, MAML2, NOTCH4 [Compleat; PMID 12370315]
- MAML1-RBP-Jkappa-Notch2 complex: NOTCH2, RBPJ, MAML1 [Compleat; PMID 11101851]
- MAML2-RBP-Jkappa-Notch3 complex: RBPJ, MAML2, NOTCH3 [Compleat; PMID 12370315]
- MAML3-RBP-Jkappa-Notch4 complex: RBPJ, MAML3, NOTCH4 [Compleat; PMID 12370315]
- MAML2-RBP-Jkappa-Notch2 complex: NOTCH2, RBPJ, MAML2 [Compleat; PMID 12370315]
- MAML3-RBP-Jkappa-Notch3 complex: RBPJ, MAML3, NOTCH3 [Compleat; PMID 12370315]
- MAML1-RBP-Jkappa-Notch4 complex: RBPJ, MAML1, NOTCH4 [Compleat; PMID 11101851]
- MAML1-RBP-Jkappa-Notch3 complex: RBPJ, MAML1, NOTCH3 [Compleat; PMID 11101851]
- MAML3-RBP-Jkappa-Notch2 complex: NOTCH2, RBPJ, MAML3 [Compleat; PMID 12370315]
- PTF1 complex (Ptf1a, Tcf12, Rbpj): RBPJ, PTF1A, TCF12 [Compleat; PMID 18198335]
- SHARP-CtIP-RBP-Jkappa complex: RBPJ, SPEN, RBBP8 [CORUM, Compleat; PMID 16287852]